EC 2.4.1.201: alpha-1,6-mannosyl-glycoprotein 4-beta-N-acetylglucosaminyltransferase (BRENDA)
Reaction: UDP-N-acetyl-D-glucosamine + 2,6-bis(N-acetyl-beta-D-glucosaminyl)-alpha-D-mannosyl-R = UDP + 2,4,6-tris(N-acetyl-beta-D-glucosaminyl)-alpha-D-mannosyl-R
Class: Transferases > Glycosyltransferases > Hexosyltransferases
Synonyms: acetylglucosaminyltransferase, uridine diphosphoacetylglucosamine-glycopeptide beta-1,4-, VI, acetylglucosaminyltransferase, uridine diphosphoacetylglucosamine-glycopeptide beta-1-4-, VI, GCNT6, GnT VI, GnT-VI, mannosyl-glycoprotein beta-1,4-N-acetylglucosaminyltransferase, Mgat6, N-acetylglucosaminyltransferase VI, N-glycosyl-oligosaccharide-glycoprotein N-acetylglucosaminyltransferase VI, UDP-GlcNAc: GlcNAcbeta1-6(GlcNAcbeta1-2)Manalpha1-R [GlcNAc to Man] beta1-4N-acetylglucosaminyltransferase VI, UDP-GlcNAc:GlcNAcbeta1-6(GlcNAcbeta1-2)Manalpha-R (GlcNAc to Man) beta4-GlcNAc-transferase VI, UDP-GlcNAc:GlcNAcbeta1-6(GlcNAcbeta1-2)Manalpha1-R [GlcNAc to Man]beta1-4N-acetylglucosaminyltransferase VI, UDP-N-acetyl-D-glucosamine (GlcNAc):GlcNAcbeta1-6(GlcNAcbeta1-2)-Manalpha1-R[GlcNAc to Man]beta1,4N-acetylglucosaminyltransferase VI, uridine diphosphoacetylglucosamine-glycopeptide beta-1-4-acetylglucosaminyltransferase VI
KEGG pathways: N-Glycan biosynthesis

Protein:
- Gallus gallus, Homo sapiens [Brockhausen 1989, Taguchi 2013]
- COS-1 cells; no activity in african green monkey [Sakamoto 2000]
- chicken; Gallus gallus [Watanabe 2006]
- colon; no activity in Homo sapiens [Brockhausen 1989]
- colon and liver; no activity in Rattus norvegicus [Brockhausen 1989]
- colon and stomach; no activity in Sus scrofa [Brockhausen 1989]
- duck; Anas sp. [Brockhausen 1989]
- gene MGAT6; Homo sapiens [Abdel Rahman 2015]
- hen; Gallus gallus [Schachter 1989, Taguchi 2000, Taguchi 1998]
- kidney; no activity in Bos taurus [Brockhausen 1989]
- medaka fish; Oryzias latipes [Taguchi 1997]
- turkey; Meleagris gallopavo [Brockhausen 1989]
- MGAT4C (Q9DGD1); Gallus gallus [Sakamoto 2000]

Natural substrates and products:
- UDP-N-acetyl-D-glucosamine + 2,6-bis(N-acetyl-beta-D-glucosaminyl)-alpha-D-mannosyl-R -> UDP + 2,4,6-tris(N-acetyl-beta-D-glucosaminyl)-alpha-D-mannosyl-R; Homo sapiens [Abdel Rahman 2015, Taguchi 2013]
- UDP-N-acetyl-D-glucosamine + N-acetyl-D-glucosaminyl-1,6-beta-D-(N-acetylglucosaminyl-1,2)-beta-D-mannosyl-R -> UDP + N-acetyl-D-glucosaminyl-1,6-beta-D-(N-acetylglucosaminyl-1,2-beta)-(N-acetyl-D-glucosaminyl-1,4)-beta-D-mannosyl-R; Meleagris gallopavo, Anas sp. [Brockhausen 1989]
- UDP-N-acetyl-D-glucosamine + N-acetyl-D-glucosaminyl-1,6-beta-D-(N-acetylglucosaminyl-1,2)-beta-D-mannosyl-R -> UDP + N-acetyl-D-glucosaminyl-1,6-beta-D-(N-acetylglucosaminyl-1,2-beta)-(N-acetyl-D-glucosaminyl-1,4)-beta-D-mannosyl-R (biosynthesis of pentaantennary asparagine-linked N-glycans); Gallus gallus [Sakamoto 2000, Taguchi 2000]
- UDP-N-acetyl-D-glucosamine + N-acetyl-D-glucosaminyl-1,6-beta-D-(N-acetylglucosaminyl-1,2)-beta-D-mannosyl-R -> UDP + N-acetyl-D-glucosaminyl-1,6-beta-D-(N-acetylglucosaminyl-1,2-beta)-(N-acetyl-D-glucosaminyl-1,4)-beta-D-mannosyl-R (involved in N-glycan biosynthesis); Gallus gallus [Schachter 1989]
- UDP-N-acetyl-D-glucosamine + N-acetyl-D-glucosaminyl-1,6-beta-D-(N-acetylglucosaminyl-1,2)-beta-D-mannosyl-R -> UDP + N-acetyl-D-glucosaminyl-1,6-beta-D-(N-acetylglucosaminyl-1,2-beta)-(N-acetyl-D-glucosaminyl-1,4)-beta-D-mannosyl-R (reaction in biosynthesis of penta-antennary oligosaccharides of hen ovomucoid); Gallus gallus [Brockhausen 1989]

Substrates and products:
- evaluation of a highly sensitive method for determination of the activity of GnT VI using a fl uorescently labeled tetraantennary oligosaccharide as an acceptor substrate. GnT VI stringently requires beta1,6-N-acetylglucosaminylation on the Manalpha1-6 arm (GnT V product, EC 2.4.1.155) as an acceptor substrate. Agalacto-triantennary oligosaccharide (GnT V product) can also be used as an alternate substrate; Homo sapiens [Taguchi 2013]
- only asialo-agalacto glycoproteins with GlcNAcbeta1-6Manalpha1 branches are able to serve as substrate; Gallus gallus [Watanabe 2006]
- UDP-N-acetyl-D-glucosamine + N-acetyl-D-glucosaminyl-1,6-beta-D-(N-acetylglucosaminyl-1,2)-alpha-mannosyl-1,6-beta-D-glucosyl-octyl -> UDP + N-acetyl-D-glucosaminyl-1,6-beta-D-(N-acetylglucosaminyl-1,2-beta)-(N-acetyl-D-glucosaminyl-1,4)-beta-D-glucosyl-octyl (synthetic acceptor substrate; product: identification and large scale preparation of the product); Oryzias latipes [Taguchi 1997]
- UDP-N-acetyl-D-glucosamine + N-acetyl-D-glucosaminyl-1,6-beta-D-(N-acetylglucosaminyl-1,2)-alpha-mannosyl-1,6-beta-D-mannosyl-(CH2)8-CH3 -> UDP + N-acetyl-D-glucosaminyl-1,6-beta-D-(N-acetylglucosaminyl-1,2-beta)-(N-acetyl-D-glucosaminyl-1,4)-beta-D-mannosyl-(CH2)8-CH3 (synthetic acceptor substrate); Gallus gallus [Brockhausen 1989]
- UDP-N-acetyl-D-glucosamine + N-acetyl-D-glucosaminyl-1,6-beta-D-(N-acetylglucosaminyl-1,2)-alpha-mannosyl-1,6-beta-D-mannosyl-(CH2)8-COOH -> UDP + N-acetyl-D-glucosaminyl-1,6-beta-D-(N-acetylglucosaminyl-1,2-beta)-(N-acetyl-D-glucosaminyl-1,4)-beta-D-mannosyl-(CH2)8-COOH (synthetic acceptor substrate); Gallus gallus [Brockhausen 1989]
- UDP-N-acetyl-D-glucosamine + N-acetyl-D-glucosaminyl-1,6-beta-D-(N-acetylglucosaminyl-1,2)-beta-D-mannosyl-pyridylamine -> UDP + N-acetyl-D-glucosaminyl-1,6-beta-D-(N-acetylglucosaminyl-1,2-beta)-(N-acetyl-D-glucosaminyl-1,4)-beta-D-mannosyl-pyridylamine (fluorescent synthetic substrate); Gallus gallus [Taguchi 1998]
- UDP-N-acetyl-D-glucosamine + N-acetyl-D-glucosaminyl-1,6-beta-D-(N-acetylglucosaminyl-1,2)-beta-D-mannosyl-R -> UDP + N-acetyl-D-glucosaminyl-1,6-beta-D-(N-acetylglucosaminyl-1,2-beta)-(N-acetyl-D-glucosaminyl-1,4)-beta-D-mannosyl-R; Oryzias latipes [Taguchi 1997]
- UDP-N-acetyl-D-glucosamine + N-acetyl-D-glucosaminyl-1,6-beta-D-(N-acetylglucosaminyl-1,2)-beta-D-mannosyl-R -> UDP + N-acetyl-D-glucosaminyl-1,6-beta-D-(N-acetylglucosaminyl-1,2-beta)-(N-acetyl-D-glucosaminyl-1,4)-beta-D-mannosyl-R (R represents the remainder of the N-oligosaccharide core of asparagine-linked glycopeptides, (+/-)-fucose, minimum structure requirement: N-acetyl-D-glucosaminyl-beta-1,6-(N-acetylglucosaminyl-beta-1,2)-alpha-mannosyl-R); Gallus gallus [Schachter 1989, Sakamoto 2000, Taguchi 2000]
- UDP-N-acetyl-D-glucosamine + N-acetyl-D-glucosaminyl-1,6-beta-D-(N-acetylglucosaminyl-1,2)-beta-D-mannosyl-R -> UDP + N-acetyl-D-glucosaminyl-1,6-beta-D-(N-acetylglucosaminyl-1,2-beta)-(N-acetyl-D-glucosaminyl-1,4)-beta-D-mannosyl-R (acceptor substrate specificity); Gallus gallus [Brockhausen 1989, Taguchi 2000]
- UDP-N-acetyl-D-glucosamine + N-acetyl-D-glucosaminyl-1,6-beta-D-(N-acetylglucosaminyl-1,2)-beta-D-mannosyl-R -> UDP + N-acetyl-D-glucosaminyl-1,6-beta-D-(N-acetylglucosaminyl-1,2-beta)-(N-acetyl-D-glucosaminyl-1,4)-beta-D-mannosyl-R (acts on bisected and non-bisected substrates); Gallus gallus [Schachter 1989, Brockhausen 1989]
- UDP-N-acetyl-D-glucosamine + N-acetyl-D-glucosaminyl-1,6-beta-D-(N-acetylglucosaminyl-1,2)-beta-D-mannosyl-R -> UDP + N-acetyl-D-glucosaminyl-1,6-beta-D-(N-acetylglucosaminyl-1,2-beta)-(N-acetyl-D-glucosaminyl-1,4)-beta-D-mannosyl-R (biantennary oligosaccharides, i.e. Gn T I and II reaction products, are no substrates); Gallus gallus [Taguchi 2000]
- UDP-N-acetyl-D-glucosamine + N-acetyl-D-glucosaminyl-1,6-beta-D-(N-acetylglucosaminyl-1,2)-beta-D-mannosyl-R -> UDP + N-acetyl-D-glucosaminyl-1,6-beta-D-(N-acetylglucosaminyl-1,2-beta)-(N-acetyl-D-glucosaminyl-1,4)-beta-D-mannosyl-R (compounds lacking beta-2-linked N-acetylglucosamine residues are no acceptor substrates); Gallus gallus [Schachter 1989]

Metals and ions:
- absolute requirement for divalent cations, Cu2+ cannot substitute Mn2+; Oryzias latipes [Taguchi 1997]
- divalent cation-dependent enzyme activity, maximal activity with Mn2+. Co2+ and Mg 2+ can partially substitute for Mn2+; Homo sapiens [Taguchi 2013]
- no activation by 12.5 mM Cd2+, Ni2+ or Zn2+; Gallus gallus [Schachter 1989, Brockhausen 1989]
- requirement for divalent cations, no effect of Zn2+, Fe2+, Cu2+; Gallus gallus [Taguchi 2000]
- Ca2+ (8.5% activity compared to Mn2+); Gallus gallus [Taguchi 2000]
- Ca2+ (activation, 12.5 mM, can substitute partially for Mn2+); Gallus gallus [Schachter 1989, Brockhausen 1989]
- Co2+ (70% activity compared to Mn2+); Oryzias latipes [Taguchi 1997]
- Co2+ (80% activity compared to Mn2+); Gallus gallus [Taguchi 2000]
- Co2+ (86% activity compared to Mn2+); Gallus gallus [Taguchi 1998]
- Co2+ (activates); Homo sapiens [Taguchi 2013]
- Co2+ (activation, 12.5 mM); Gallus gallus [Schachter 1989, Brockhausen 1989]
- Co2+ (can substitute partially for Mn2+); Gallus gallus [Schachter 1989, Brockhausen 1989, Taguchi 2000, Taguchi 1998]
- Mg2+ (60% activity compared to Mn2+); Gallus gallus [Taguchi 2000]
- Mg2+ (8.6% activity compared to Mn2+); Oryzias latipes [Taguchi 1997]
- Mg2+ (activates); Homo sapiens [Taguchi 2013]
- Mg2+ (activation, 12.5 mM); Gallus gallus [Schachter 1989, Brockhausen 1989]
- Mg2+ (can fully substitute for Mn2+, 25 mM); Gallus gallus [Taguchi 1998]
- Mg2+ (can substitute partially for Mn2+); Gallus gallus [Schachter 1989, Brockhausen 1989, Taguchi 2000]
- Mn2+ (absolute requirement); Gallus gallus, Meleagris gallopavo, Anas sp., Oryzias latipes [Schachter 1989, Brockhausen 1989, Taguchi 1997, Taguchi 2000, Taguchi 1998]
- Mn2+ (maximal activity at 0.05-0.1 M); Gallus gallus, Meleagris gallopavo, Anas sp. [Schachter 1989, Brockhausen 1989]
- Mn2+ (maximal activity at 25 mM); Oryzias latipes, Gallus gallus [Taguchi 1997, Taguchi 1998]
- Mn2+ (maximal activity at 5 mM); Gallus gallus [Taguchi 2000]
- Mn2+ (required, best divalent cation); Homo sapiens [Taguchi 2013]
- Ni2+ (14% activity compared to Mn2+); Gallus gallus [Taguchi 1998]
- Ni2+ (23% activity compared to Mn2+); Oryzias latipes [Taguchi 1997]
- Ni2+ (27% activity compared to Mn2+); Gallus gallus [Taguchi 2000]
- Ni2+ (can substitute partially for Mn2+); Gallus gallus [Taguchi 2000, Taguchi 1998]

Activators (+):
- Triton X-100; Gallus gallus [Taguchi 1998]
- Triton X-100 (activation, 0.125-1.25%); Gallus gallus, Meleagris gallopavo, Anas sp. [Schachter 1989, Brockhausen 1989]

Inhibitors (-):
- AMP (0.0125 mM, in the presence of 0.125 M N-acetylglucosamine); Gallus gallus [Brockhausen 1989]
- ATP (0.0125 mM, in the presence of 0.125 M N-acetylglucosamine); Gallus gallus [Brockhausen 1989]
- EDTA; Gallus gallus [Brockhausen 1989]
- EDTA (complete inhibition at 1 mM); Gallus gallus [Taguchi 1998]
- N-acetylglucosamine (weak, 0.125 M); Gallus gallus [Brockhausen 1989]
- UDP (0.0125 mM, in the presence of 0.125 M N-acetylglucosamine); Gallus gallus [Brockhausen 1989]
- UDP-hexanolamine (0.0125 mM, in the presence of 0.125 M N-acetylglucosamine); Gallus gallus [Brockhausen 1989]

KM:
- 0.09 mM for N-acetyl-D-glucosaminyl-1,6-beta-D-(N-acetylglucosaminyl-1,2)-beta-D-mannosyl-R; Gallus gallus [Brockhausen 1989]
- 0.6 mM for UDP-N-acetyl-D-glucosamine; Gallus gallus [Brockhausen 1989]

Specific activity:
- assay method development; Gallus gallus [Taguchi 1998]
- 0.00000045 µmol/min/mg (recombinant enzyme in COS-1 cells); Gallus gallus [Sakamoto 2000]
- 0.032 µmol/min/mg (purified enzyme); Gallus gallus [Taguchi 2000]

Function:
- metabolism (six different N-acetylglucosaminyltransferases (GnTs) I through VI are involved in the GlcNAc branching of the core); Homo sapiens [Taguchi 2013]
- metabolism (the enzyme is involved in the N-glycan-branching pathway, regulation of cellular metabolite levels by Mgat6, overview); Homo sapiens [Abdel Rahman 2015]
- physiological function (the enzyme contributes to the surface expression of CD133 through the processing of multiantennary N -linked glycans on CD133); Homo sapiens [Taguchi 2013]

Localisation:
- microsome; Gallus gallus [Schachter 1989, Brockhausen 1989, Taguchi 2000, Taguchi 1998]

Source tissue:
- tissue distribution; Gallus gallus [Brockhausen 1989]
- colon; Gallus gallus, Anas sp. [Brockhausen 1989, Sakamoto 2000]
- intestine; Meleagris gallopavo [Brockhausen 1989]
- liver; Gallus gallus [Brockhausen 1989]
- lung; Gallus gallus [Sakamoto 2000]
- ovary; Oryzias latipes [Taguchi 1997]
- oviduct; Gallus gallus [Schachter 1989, Brockhausen 1989, Sakamoto 2000, Taguchi 2000, Taguchi 1998]
- spleen; Gallus gallus [Sakamoto 2000]

Post-translational modification:
- glycoprotein; Gallus gallus [Taguchi 2000]
- glycoprotein (2 potential N-glycosylation sites); Gallus gallus [Sakamoto 2000]

Variants:
- GlcNAc and tet-induced Mgat6 increases the levels of many metabolites in HeLa cells, and HEK293 cells, and tet-induced Mgat5 changes in the N-glycan distributions, N-glycans profiles of transgenic HeLa cells, overview. Tet-inducible Mgat5 enhances amino acid uptake and growth in nutrient-poor conditions. The Mgat5, EC 2.4.1.155, product is the preferred acceptor for Mgat6, which adds a GlcNAcbeta1,4 branch that is not present in mammals, Mgat6 enhances functionality of N-glycan branching in mammalian cells; Homo sapiens [Abdel Rahman 2015]

Subunits:
- x * 60000, reducing SDS-PAGE; Gallus gallus [Sakamoto 2000, Taguchi 2000]
- x * 72000, non-reducing SDS-PAGE; Gallus gallus [Taguchi 2000]

Molecular weight:
- type II transmembrane protein, primary structure, amino acid sequence; Gallus gallus [Sakamoto 2000]
- 58000 Da (SDS-PAGE); Gallus gallus [Watanabe 2006]
- 60000 Da (x * 60000, reducing SDS-PAGE); Gallus gallus [Sakamoto 2000, Taguchi 2000]
- 72000 Da (x * 72000, non-reducing SDS-PAGE); Gallus gallus [Taguchi 2000]

pH optimum:
- 7; Oryzias latipes [Taguchi 1997]
- 7-8.4; Gallus gallus [Schachter 1989, Brockhausen 1989]
- 7.8; Gallus gallus [Taguchi 2000]
- 8 (Hepes buffer); Gallus gallus [Taguchi 1998]
- 8 (assay at); Homo sapiens [Taguchi 2013]

pH range:
- broad range; Gallus gallus [Taguchi 2000]
- 5-8.4 (about half-maximal activity at pH 5.0 and about 80% of maximal activity at pH 8.4); Gallus gallus [Brockhausen 1989]

Temperature optimum:
- 37 °C (assay at); Gallus gallus, Meleagris gallopavo, Anas sp., Oryzias latipes, Homo sapiens [Schachter 1989, Brockhausen 1989, Taguchi 1997, Taguchi 2000, Taguchi 1998, Abdel Rahman 2015, Taguchi 2013]

Stability:
- dithiothreitol is required for stabilization of the purified enzyme; Gallus gallus [Taguchi 2000]
- enzyme becomes more stable after elution from a Ni2+-chelating column during purification; Gallus gallus [Taguchi 2000]

Cloning:
- cloning from cDNA library, DNA sequence determination, functional expression in COS-1 cells; Gallus gallus [Sakamoto 2000]
- expressed in sf21 cells; Gallus gallus [Watanabe 2006]
- gene MGAT6, recombinant tet-inducible expression of Flag-tagged GlcNAcT-V in HeLa and HEK293 cells. Tet-induced Mgat6 HEK293 cells produce increased oligosaccharide levels also observed in HeLa cells, predicted to be the 2,2,4,6 tetra-, 4,2,2,4 tetra- and 4,2,2,4,6 penta-N-glycans, while native 4,2,2,6 tetra are reduced, N-glycans profiles of transgenic HeLa and HEK-293 cells, overview; Homo sapiens [Abdel Rahman 2015]

Purification:
- Ni2+ -chelating Sepharose FF column; Gallus gallus [Watanabe 2006]

Names used:
- GCNT6; Homo sapiens [Abdel Rahman 2015]
- GnT VI; Oryzias latipes, Gallus gallus, Homo sapiens [Taguchi 1997, Sakamoto 2000, Taguchi 2013]
- GnT VI (N-acetylglucosaminyltransferase VI); Gallus gallus [Watanabe 2006]
- GnT-VI; Homo sapiens [Abdel Rahman 2015]
- Mgat6; Homo sapiens [Abdel Rahman 2015]
- N-acetylglucosaminyltransferase VI; Homo sapiens [Abdel Rahman 2015]
- UDP-GlcNAc: GlcNAcbeta1-6(GlcNAcbeta1-2)Manalpha1-R [GlcNAc to Man] beta1-4N-acetylglucosaminyltransferase VI; Homo sapiens [Taguchi 2013]
- UDP-GlcNAc:GlcNAcbeta1-6(GlcNAcbeta1-2)Manalpha-R (GlcNAc to Man) beta4-GlcNAc-transferase VI; Gallus gallus, Meleagris gallopavo, Anas sp. [Brockhausen 1989]
- UDP-GlcNAc:GlcNAcbeta1-6(GlcNAcbeta1-2)Manalpha1-R [GlcNAc to Man]beta1-4N-acetylglucosaminyltransferase VI; Oryzias latipes, Gallus gallus [Taguchi 1997, Taguchi 1998]
- UDP-N-acetyl-D-glucosamine (GlcNAc):GlcNAcbeta1-6(GlcNAcbeta1-2)-Manalpha1-R[GlcNAc to Man]beta1,4N-acetylglucosaminyltransferase VI; Gallus gallus [Sakamoto 2000]

References:
[Schachter 1989] Schachter, H.; Brockhausen, I.; Hull, E. High-performance liquid chromatography assays for N-acetylglucosaminyltransferases involved in N- and O-glycan synthesis (1989), Methods Enzymol., 179, 351-397.
[Brockhausen 1989] Brockhausen, I.; Hull, E.; Hindsgaul, O.; Schachter, H.; Shah, R.N.; Michnick, S.W.; Carver, J.P. Control of glycoprotein synthesis. Detection and characterization of a novel branching enzyme from hen oviduct, UDP-N-acetylglucosamine:GlcNAc beta 1-6 (GlcNAc beta 1-2)Man alpha-R (GlcNAc to Man) beta-4-N-acetylglucosaminyltransferase VI (1989), J. Biol. Chem., 264, 11211-11221.
[Taguchi 1997] Taguchi, T.; Kitajima, K.; Inoue, S.; Inoue, Y.; Yang, J.M.; Schachter, H.; Brockhausen, I. Activity of UDP-GlcNAc:GlcNAcbeta1-6(GlcNAcbeta1-2)Manalpha1-R[GlcNAc to Man]beta1-4N-acetylglucosaminyltransferase VI (GnT VI) from the ovaries of Oryzias latipes (Medaka fish) (1997), Biochem. Biophys. Res. Commun., 230, 533-536.
[Sakamoto 2000] Sakamoto, Y.; Taguchi, T.; Honke, K.; Korekane, H.; Watanabe, H.; Tano, Y.; Dohmae, N.; Takio, K.; Horii, A.; Taniguchi, N. Molecular cloning and expression of cDNA encoding chicken UDP-N-acetyl-D-glucosamine (GlcNAc):GlcNAcbeta1-6(GlcNAcbeta1-2)-Manalpha1-R[GlcNAc to Man]beta1,4N-acetylglucosaminyltransferase VI (2000), J. Biol. Chem., 275, 36029-36034.
[Taguchi 2000] Taguchi, T.; Ogawa, T.; Inoue, S.; Inoue, Y.; Sakamoto, Y.; Korkane, H.; Taniguchi, N. Purification and characterization of UDP-GlcNAc:GlcNAcbeta1-6(GlcNAcbeta1-2)Manalpha1-R [GlcNAc to Man]-beta1,4-N-acetylglucosaminyltransferase VI from hen oviduct (2000), J. Biol. Chem., 175, 32598-32602.
[Taguchi 1998] Taguchi, T.; Ogawa, T.; Kitajima, K.; Inoue, S.; Inoue, Y.; Ihara, Y.; Sakamoto, Y.; Nagai, K.; Taniguchi, N. A method for determination of UDP-GlcNAc:GlcNAcbeta1-6(GlcNAcbeta1-2)Manalpha1-R [GlcNAc to Man]beta1-4N-acetylglucosaminyltransferase VI activity using a pyridylaminated tetraantennary oligosaccharide as an acceptor substrate (1998), Anal. Biochem., 255, 155-157.
[Watanabe 2006] Watanabe, T.; Ihara, H.; Miyoshi, E.; Honke, K.; Taniguchi, N.; Taguchi, T. A specific detection of GlcNAcbeta1-6Manalpha1 branches in N-linked glycoproteins based on the specificity of N-acetylglucosaminyltransferase VI (2006), Glycobiology, 16, 431-439.
[Abdel Rahman 2015] Abdel Rahman, A.; Ryczko, M.; Nakano, M.; Pawling, J.; Rodrigues, T.; Johswich, A.; Taniguchi, N.; Dennis, J. Golgi N-glycan branching N-acetylglucosaminyltransferases I, V and VI promote nutrient uptake and metabolism (2015), Glycobiology, 25, 225-240.
[Taguchi 2013] Taguchi, T.; Taniguchi, N. A method for determination of UDP-GlcNAc: GlcNAcbeta1-6(GlcNAcbeta1-2)Manalpha1-R [GlcNAc to Man] beta1-4N-acetylglucosaminyltransferase VI activity (2013), Methods Mol. Biol., 1022, 299-305.